T2R38-mediated regulation of sinonasal immunity
The role of bitter and sweet taste receptors in upper airway innate immunity: Recent advances and future directions. Ivy W. Maina, et al. World J Otorhinolaryngol Head Neck Surg. 2018 Sep;4(3):200-208. PMC6251955, Fig. 1

T2R38-mediated regulation of sinonasal immunity. Bacterial species like P. aeruginosa release quorum sensing molecules like acyl-homoserine lactones (AHLs) and quinolones. These bitter microbial products activate T2R38 and elicit a local immune response via the canonical taste-signaling pathway. This response involves activation of PLCβ2 and IP3 production. IP3 triggers the release of calcium (Ca2+) from the endoplasmic reticulum (ER). Increase in intracellular Ca2+ concentration activates nitric oxide (NO) formation via nitric oxide synthase (NOS). NO increases ciliary beat frequency via activation of protein kinase G and diffuses into the airway surface liquid to directly kill bacteria.

Possible Homo sapiens genes, matched automatically to the figure's text: NOS2, PLCB2, NOS3, MCC, NOS1, PRKG1
